MITF (melanocyte inducing transcription factor)
Homo sapiens, OmniPath curated transcription factor targets

Targets, with the resources that list them (113):
- ACAP3 (ArfGAP with coiled-coil, ankyrin repeat and PH domains 3): DoRothEA, PAZAR; PMID 21258399
- ACOT7 (acyl-CoA thioesterase 7): DoRothEA, PAZAR, ReMap; PMID 21258399
- ACP5 (acid phosphatase 5, tartrate resistant): CollecTRI, DoRothEA, ExTRI, PAZAR, SIGNOR, TFactS, TRRUST; PMID 11481336, 11792706, 11818451, 11818452, 14962802, 15737031, 17105730, 1999537 and 1 more
- ACTL8 (actin like 8): DoRothEA, PAZAR; PMID 21258399
- AGRN (agrin): DoRothEA, PAZAR; PMID 21258399
- AGTRAP (angiotensin II receptor associated protein): DoRothEA, HOCOMOCO, JASPAR, PAZAR; PMID 21258399
- AKR7A2 (aldo-keto reductase family 7 member A2): DoRothEA, PAZAR; PMID 21258399
- ARHGEF10L (Rho guanine nucleotide exchange factor 10 like): DoRothEA, PAZAR, ReMap; PMID 21258399
- ARHGEF19 (Rho guanine nucleotide exchange factor 19): DoRothEA, PAZAR; PMID 21258399
- ATAD3A (ATPase family AAA domain containing 3A): DoRothEA, PAZAR; PMID 21258399
- BCL2 (BCL2 apoptosis regulator): CollecTRI, DoRothEA, DoRothEA-A, ExTRI, GEREDB, PAZAR, SIGNOR, TFactS; PMID 12086670, 19067971, 19192212, 1999537
- BCL2A1 (BCL2 related protein A1): CollecTRI, DoRothEA, PAZAR, TRRUST; PMID 23447565
- BEST1 (bestrophin 1): CollecTRI, DoRothEA, ExTRI, GEREDB, NTNU.Curated, PAZAR, SIGNOR, TFactS, TRRUST; PMID 14982938, 17085443, 18849347, 19067971, 1999537, 20530484
- BIRC7 (baculoviral IAP repeat containing 7): CollecTRI, DoRothEA, DoRothEA-A, ExTRI, HTRI, HTRIdb, PAZAR, TFactS, TRRUST; PMID 18451137, 19067971, 1999537, 23480510
- C1orf159 (chromosome 1 open reading frame 159): DoRothEA, PAZAR; PMID 21258399
- C1orf174 (chromosome 1 open reading frame 174): DoRothEA, PAZAR; PMID 21258399
- CALML6 (calmodulin like 6): DoRothEA, PAZAR; PMID 21258399
- CAMTA1 (calmodulin binding transcription activator 1): DoRothEA, PAZAR; PMID 21258399
- CAPZB (capping actin protein of muscle Z-line subunit beta): DoRothEA, PAZAR; PMID 21258399
- CD40LG (CD40 ligand): CollecTRI, DoRothEA, TRRUST; PMID 11425859
- CDK2 (cyclin dependent kinase 2): CollecTRI, DoRothEA, PAZAR, TFactS, TRRUST; PMID 15607961, 19067971, 1999537
- CFAP74 (cilia and flagella associated protein 74): DoRothEA, PAZAR; PMID 21258399
- CHD5 (chromodomain helicase DNA binding protein 5): DoRothEA, PAZAR; PMID 21258399
- CLCN6 (Cl-/H+ antiporter 6): DoRothEA, HOCOMOCO, PAZAR; PMID 21258399
- CLSTN1 (calsyntenin 1): DoRothEA, PAZAR; PMID 21258399
- CROCC (ciliary rootlet coiled-coil, rootletin): DoRothEA, HOCOMOCO, JASPAR, PAZAR; PMID 21258399
- CTSK (cathepsin K): ARACNe-GTEx, CollecTRI, DoRothEA, ExTRI, TFactS, TRRUST; PMID 11331755, 14993931, 17105730, 19067971, 19288495, 21602817
- DCT (dopachrome tautomerase): CollecTRI, DoRothEA, ExTRI, KEGG, NTNU.Curated, PAZAR, ReMap, SIGNOR, TFactS, TRRUST; PMID 11310793, 11543611, 12032083, 12753399, 14706856, 15250937, 15892717, 19067971 and 4 more
- DHRS3 (dehydrogenase/reductase 3): DoRothEA, PAZAR; PMID 21258399
- DNAJC16 (DnaJ heat shock protein family (Hsp40) member C16): DoRothEA, PAZAR; PMID 21258399
- EFHD2 (EF-hand domain family member D2): ARACNe-GTEx, DoRothEA, PAZAR; PMID 21258399
- ENO1 (enolase 1): DoRothEA, PAZAR; PMID 21258399
- ERRFI1 (ERBB receptor feedback inhibitor 1): DoRothEA, PAZAR; PMID 21258399
- EXOSC10 (exosome component 10): DoRothEA, PAZAR; PMID 21258399
- FAAP20 (FA core complex associated protein 20): DoRothEA, PAZAR; PMID 21258399
- FAM131C (family with sequence similarity 131 member C): DoRothEA, PAZAR; PMID 21258399
- FBXO2 (F-box protein 2): DoRothEA, PAZAR; PMID 21258399
- FHAD1 (forkhead associated phosphopeptide binding domain 1): DoRothEA, PAZAR, ReMap; PMID 21258399
- FOS (Fos proto-oncogene, AP-1 transcription factor subunit): CollecTRI, DoRothEA, ExTRI, PAZAR, TRRUST; PMID 14737107
- GNB1 (G protein subunit beta 1): DoRothEA, PAZAR; PMID 21258399
- GPNMB (glycoprotein nmb): ARACNe-GTEx, CollecTRI, DoRothEA, PAZAR, TFactS, TRRUST; PMID 18983539, 19067971, 1999537
- GPR157 (G protein-coupled receptor 157): DoRothEA, PAZAR; PMID 21258399
- H6PD (hexose-6-phosphate dehydrogenase/glucose 1-dehydrogenase): DoRothEA, PAZAR; PMID 21258399
- HERC2 (HECT and RLD domain containing E3 ubiquitin protein ligase 2): CollecTRI, DoRothEA, PAZAR, TRRUST; PMID 22234890
- HIF1A (hypoxia inducible factor 1 subunit alpha): CollecTRI, DoRothEA, ExTRI, NTNU.Curated, PAZAR, TRRUST; PMID 15983061, 22012259
- HOXB4 (homeobox B4): CollecTRI, DoRothEA, DoRothEA-A, HTRI, HTRIdb, TRRUST; PMID 11085749
- IFFO2 (intermediate filament family orphan 2): DoRothEA, PAZAR; PMID 21258399
- KCNAB2 (potassium voltage-gated channel subfamily A regulatory beta subunit 2): DoRothEA, PAZAR, ReMap; PMID 21258399
- KCNMA1 (potassium calcium-activated channel subfamily M alpha 1): ARACNe-GTEx, CollecTRI, DoRothEA, ExTRI, ReMap, TRRUST; PMID 21072171
- KIAA2013 (KIAA2013): DoRothEA, PAZAR; PMID 21258399
- KIT (KIT proto-oncogene, receptor tyrosine kinase): CollecTRI, DoRothEA, ExTRI, GEREDB, PAZAR, ReMap, TFactS, TRRUST; PMID 11076759, 11174389, 19067971, 19937254, 1999537
- KLHL21 (kelch like family member 21): DoRothEA, PAZAR; PMID 21258399
- LRRC47 (leucine rich repeat containing 47): DoRothEA, PAZAR; PMID 21258399
- LZIC (leucine zipper and CTNNBIP1 domain containing): DoRothEA, PAZAR; PMID 21258399
- MC1R (melanocortin 1 receptor): CollecTRI, DoRothEA, ExTRI, GEREDB, TRRUST; PMID 10623832, 12204775
- MEGF6 (multiple EGF like domains 6): DoRothEA, PAZAR; PMID 21258399
- MET (MET proto-oncogene, receptor tyrosine kinase): CollecTRI, DoRothEA, ExTRI, GEREDB, PAZAR, ReMap, TFactS, TRRUST; PMID 17371876, 19067971, 1999537, 20067553, 20068147
- MIB2 (MIB E3 ubiquitin protein ligase 2): DoRothEA, PAZAR; PMID 21258399
- MIIP (migration and invasion inhibitory protein): DoRothEA, PAZAR; PMID 21258399
- MLANA (melan-A): CollecTRI, DoRothEA, ExTRI, GEREDB, PAZAR, SIGNOR, TFactS, TRRUST; PMID 12819038, 14744763, 19067971, 1999537, 20099279, 20482673
- MTOR (mechanistic target of rapamycin kinase): DoRothEA, PAZAR; PMID 21258399
- NADK (NAD kinase): DoRothEA, PAZAR; PMID 21258399
- NBPF1 (NBPF member 1): DoRothEA, PAZAR; PMID 21258399
- NPHP4 (nephrocystin 4): DoRothEA, PAZAR; PMID 21258399
- NPPB (natriuretic peptide B): CollecTRI, DoRothEA, ExTRI, PAZAR; PMID 16998588, 21258399
- OCA2 (OCA2 melanosomal transmembrane protein): CollecTRI, DoRothEA, ExTRI, PAZAR, SIGNOR, TRRUST; PMID 22234890
- PADI1 (peptidyl arginine deiminase 1): DoRothEA, PAZAR; PMID 21258399
- PADI2 (peptidyl arginine deiminase 2): DoRothEA, PAZAR; PMID 21258399
- PADI3 (peptidyl arginine deiminase 3): DoRothEA, PAZAR; PMID 21258399
- PER3 (period circadian regulator 3): DoRothEA, PAZAR; PMID 21258399
- PERM1 (PPARGC1 and ESRR induced regulator, muscle 1): DoRothEA, PAZAR; PMID 21258399
- PEX14 (peroxisomal biogenesis factor 14): DoRothEA, PAZAR; PMID 21258399
- PHF13 (PHD finger protein 13): DoRothEA, PAZAR; PMID 21258399
- PIK3CD (phosphatidylinositol-4,5-bisphosphate 3-kinase catalytic subunit delta): DoRothEA, PAZAR; PMID 21258399
- PLEKHG5 (pleckstrin homology and RhoGEF domain containing G5): DoRothEA, PAZAR; PMID 21258399
- PLEKHM2 (pleckstrin homology and RUN domain containing M2): DoRothEA, PAZAR; PMID 21258399
- PLOD1 (procollagen-lysine,2-oxoglutarate 5-dioxygenase 1): DoRothEA, PAZAR; PMID 21258399
- PMEL (premelanosome protein): CollecTRI, DoRothEA, GEREDB, GOA, PAZAR, SIGNOR, TFactS, TRRUST; PMID 12819038, 19067971, 1999537, 20099279, 24769727
- PPARGC1A (PPARG coactivator 1 alpha): CollecTRI, DoRothEA, ExTRI, PAZAR, ReMap, TRRUST; PMID 23416000, 23477830
- PRDM16 (PR/SET domain 16): DoRothEA, PAZAR; PMID 21258399
- PRKCB (protein kinase C beta): CollecTRI, DoRothEA, PAZAR, TRRUST; PMID 16411896
- PRKCZ (protein kinase C zeta): DoRothEA, PAZAR; PMID 21258399
- PRSS1 (serine protease 1): KEGG
- RCC2 (regulator of chromosome condensation 2): DoRothEA, PAZAR; PMID 21258399
- RERE (arginine-glutamic acid dipeptide repeats): ARACNe-GTEx, DoRothEA, PAZAR, ReMap; PMID 21258399
- RNF207 (ring finger protein 207): DoRothEA, PAZAR; PMID 21258399
- RPL22 (ribosomal protein L22): DoRothEA, PAZAR; PMID 21258399
- SAMD11 (sterile alpha motif domain containing 11): DoRothEA, PAZAR; PMID 21258399
- SCNN1D (sodium channel epithelial 1 subunit delta): DoRothEA, PAZAR; PMID 21258399
- SCYL1 (SCY1 like pseudokinase 1): DoRothEA, TRRUST; PMID 11425859
- SDHB (succinate dehydrogenase complex iron sulfur subunit B): DoRothEA, PAZAR; PMID 21258399
- SERPINF1 (serpin family F member 1): CollecTRI, DoRothEA, PAZAR, SIGNOR, TRRUST; PMID 22115973
- SKI (SKI proto-oncogene): DoRothEA, PAZAR; PMID 21258399
- SLC25A33 (solute carrier family 25 member 33): DoRothEA, PAZAR; PMID 21258399
- SPSB1 (splA/ryanodine receptor domain and SOCS box containing 1): DoRothEA, PAZAR; PMID 21258399
- SRM (spermidine synthase): DoRothEA, PAZAR; PMID 21258399
- SSU72 (SSU72 homolog, RNA polymerase II CTD phosphatase): DoRothEA, PAZAR; PMID 21258399
- SZRD1 (SUZ RNA binding domain containing 1): DoRothEA, PAZAR; PMID 21258399
- TBPL1 (TATA-box binding protein like 1): KEGG
- TMEM201 (transmembrane protein 201): DoRothEA, PAZAR; PMID 21258399
- TMEM51 (transmembrane protein 51): DoRothEA, PAZAR; PMID 21258399
- TNFRSF14 (TNF receptor superfamily member 14): DoRothEA, PAZAR; PMID 21258399
- TNFRSF1B (TNF receptor superfamily member 1B): CollecTRI, DoRothEA, ExTRI, PAZAR; PMID 9326226, 21258399
- TNFRSF8 (TNF receptor superfamily member 8): DoRothEA, PAZAR; PMID 21258399
- TPSAB1 (tryptase alpha/beta 1): CollecTRI, SIGNOR; PMID 20513998
- TRPM1 (transient receptor potential cation channel subfamily M member 1): CollecTRI, DoRothEA, ExTRI, PAZAR, SIGNOR, TFactS, TRRUST; PMID 14744763, 15507434, 15577322, 19067971, 1999537, 20482673
- TYR (tyrosinase): CollecTRI, DoRothEA, DoRothEA-A, ExTRI, GEREDB, GOA, KEGG, NTNU.Curated, PAZAR, SIGNOR, TFactS, TRRUST; PMID 10080955, 10587587, 11532965, 12034359, 12093801, 12136092, 12204775, 12663655 and 26 more
- TYRP1 (tyrosinase related protein 1): CollecTRI, DoRothEA, ExTRI, KEGG, PAZAR, SIGNOR, TFactS, TRRUST; PMID 10080955, 11237412, 11310793, 12136092, 12204775, 17457519, 19067971, 1999537 and 4 more
- UBE4B (ubiquitination factor E4B): ARACNe-GTEx, DoRothEA, HOCOMOCO, JASPAR, PAZAR; PMID 21258399
- UBR4 (ubiquitin protein ligase E3 component n-recognin 4): DoRothEA, PAZAR; PMID 21258399
- VPS13D (vacuolar protein sorting 13 homolog D): DoRothEA, PAZAR, ReMap; PMID 21258399
- VWA1 (von Willebrand factor A domain containing 1): DoRothEA, PAZAR; PMID 21258399
- ZBTB17 (zinc finger and BTB domain containing 17): DoRothEA, PAZAR; PMID 21258399
